MNXR195830: 2-hydroxy-6-oxoocta-2,4,7-trienoate formylhydrolase

Reaction: (2E)-2-hydroxypenta-2,4-dienoate + H(+) + acrylate = 2-Hydroxy-6-oxoocta-2,4,7-trienoate + H2O
Mass and charge balanced.
Compounds:
- (2E)-2-hydroxypenta-2,4-dienoate (MNXM1107795; chebi:60886), C5H5O3, charge -1, SMILES C=C/C=C(/O)C(=O)[O-]
- H(+) (MNXM1; mnx:PROTON), H, charge 1, SMILES [H+]
- acrylate (MNXM728199; chebi:37080), C3H3O2, charge -1, SMILES C=CC(=O)[O-]
- 2-Hydroxy-6-oxoocta-2,4,7-trienoate (MNXM1369021; seedM:cpd04362), C8H7O4, charge -1, SMILES C=CC(=O)CC=CC(=O)C(=O)[O-]
- H2O (WATER; mnx:WATER), H2O, charge 0, SMILES [H]O[H]
EC numbers: 3.7.1.9 (2-hydroxymuconate-6-semialdehyde hydrolase)

The same reaction in each source database:
- ModelSEED rxn03663 (2-hydroxy-6-oxoocta-2,4,7-trienoate formylhydrolase; 2-Hydroxy-6-oxoocta-2,4,7-trienoate formylhydrolase; R05362): H2O + 2-Hydroxy-6-oxoocta-2,4,7-trienoate = H+ + Acrylate + Oxopent-4-enoate
